alpha-D-galactofuranose (cpd26522) in ModelSEED biochemistry

formula C6H12O6, charge 0, mass 180.0; SMILES OC[C@@H](O)[C@@H]1O[C@H](O)[C@H](O)[C@H]1O; InChIKey AVVWPBAENSWJCB-TVIMKVIFSA-N

MetaCyc CPD0-2486

Formed in:
- H2O [inside] + ATP [inside] + alpha-D-galactofuranose [outside] => ADP [inside] + Phosphate [inside] + H+ [inside] + alpha-D-galactofuranose [inside] (rxn18447, EC 3.6.3.17)